MNXR130868: aldehyde ferredoxin oxidoreductase

Reaction: formaldehyde + paraquat dichloride + H2O = reduced methyl viologen + formate
Not balanced or not checked.
Compounds:
- formaldehyde (MNXM1364673; chebi:16842), CH2O, charge 0, SMILES [H]C([H])=O
- paraquat dichloride (MNXM726935; chebi:28786), C12H14Cl2N2, charge 0, SMILES C[N+]1=CC=C(C2=CC=[N+](C)C=C2)C=C1.[Cl-].[Cl-]
- H2O (WATER; mnx:WATER), H2O, charge 0, SMILES [H]O[H]
- reduced methyl viologen (MNXM160811; metacycM:CPD-15893), C12H16N2, charge 0, SMILES CN1C=CC(C2C=CN(C)C=C2)C=C1
- formate (MNXM39; chebi:15740), CHO2, charge -1, SMILES [H]C(=O)[O-]
EC numbers: 1.2.7.5 (aldehyde ferredoxin oxidoreductase)

The same reaction in each source database:
- SABIO-RK 11868: H2O + Formaldehyde + Methyl viologen = Formate + Reduced methyl viologen
